Organism: Homo sapiens
Source: CollecTRI2
Regulator class: DNA-binding transcription factor
Content: signed links from curated resources and from text mining of abstracts (ExTRI2); counts in brackets are statements of an increase or a decrease

Activated targets (8):
- CASP3 (caspase 3): ExTRI2, TRRUST (2 up, 0 down); PMID 21729534, 25319570
- CD24 (CD24 molecule): ExTRI2 (2 up, 0 down); PMID 32124945
- KRT4 (keratin 4): ExTRI2 (3 up, 0 down); PMID 32124945
- REG1B (regenerating family member 1 beta): ExTRI2; PMID 25277798
- SOCS1 (suppressor of cytokine signaling 1): ExTRI2; PMID 24532643
- SOCS3 (suppressor of cytokine signaling 3): ExTRI2; PMID 24532643
- TP53 (tumor protein p53): ExTRI2; PMID 21192925
- TRH (thyrotropin releasing hormone): ExTRI2; PMID 14988428

Repressed targets (13):
- APP (amyloid beta precursor protein): ExTRI2; PMID 17124416
- BCL2 (BCL2 apoptosis regulator): TRRUST; PMID 21729534
- CXCL10 (C-X-C motif chemokine ligand 10): ExTRI2 (0 up, 2 down); PMID 24532643
- DBN1 (drebrin 1): ExTRI2; PMID 23333261, 18338803
- EPO (erythropoietin): ExTRI2; PMID 11782478
- HIF1A (hypoxia inducible factor 1 subunit alpha): GEREDB; PMID 9271372
- MYOD1 (myogenic differentiation 1): NTNU Curated (0 up, 2 down); PMID 22513369
- MYOM2 (myomesin 2): ExTRI2, GEREDB (2 up, 1 down); PMID 18480125
- NR3C2 (nuclear receptor subfamily 3 group C member 2): ExTRI2 (1 up, 1 down); PMID 30935967
- RET (ret proto-oncogene): ExTRI2; PMID 20977903
- ROBO3 (roundabout guidance receptor 3): ExTRI2; PMID 16291793
- SHH (sonic hedgehog signaling molecule): ExTRI2; PMID 11023872
- SNAI2 (snail family transcriptional repressor 2): NTNU Curated (0 up, 2 down); PMID 18160708

Targets with no sign in the literature, given a positive sign by the database's default rules (5):
- AR (androgen receptor): ExTRI2; PMID 26364608
- NPAS4 (neuronal PAS domain protein 4): ExTRI2; PMID 17214977
- PPARA (peroxisome proliferator activated receptor alpha): ExTRI2; PMID 15500444
- PRKN (parkin RBR E3 ubiquitin protein ligase): TRRUST; PMID 15963499
- TCF7L2 (transcription factor 7 like 2): ExTRI2; PMID 25277798

Regulator: SIM2 (SIM bHLH transcription factor 2)
